Kinase: FYN (FYN proto-oncogene, Src family tyrosine kinase)
Species: Homo sapiens
Database: PhosphoSitePlus kinase-substrate dataset
Notation: residue and position, then seven residues on each side, with modifiable residues in lower case

Substrates (73):
- ABL1 (ABL proto-oncogene 1, non-receptor tyrosine kinase): Y393 RLMtGDtytAHAGAk in PK_Tyr_Ser-Thr (in vitro); Y128 SLEKHSWyHGPVSRN in SH2 (in vitro); Y226 KRNKPtVyGVsPNyD (in vitro); Y115 QGWVPsNyItPVNSL (in vitro); Y215 GLITTLHyPAPKRNK (in vitro); Y70 PNLFVALyDFVAsGD in SH3_1 (in vitro); Y139 VSRNAAEyLLsSGIN in SH2 (in vitro); Y172 LRyEGRVyHyRINTA in SH2 (in vitro); Y185 TAsDGKLyVsSESRF in SH2 (in vitro)
- ADD2 (adducin 2): Y489 PNQFVPLyTDPQEVL (in vivo)
- AGAP2 (ArfGAP with GTPase domain, ankyrin repeat and PH domain 2): Y682 ESWIRAKyEQLLFLA in ArfGap (in vivo and in vitro); Y774 QGRTALFyARQAGSQ in Ank_2 (in vivo and in vitro)
- APP (amyloid beta precursor protein): Y757 SkMQQNGyENPtykF in APP_amyloid (in vivo)
- ARHGAP33 (Rho GTPase activating protein 33): Y406 PLLTYQLyGKFSEAM in RhoGAP (in vivo)
- BCR (BCR activator of RhoGEF and GTPase): Y177 ADAEKPFyVNVEFHH (in vitro)
- BSG (basigin (Ok blood group)): Y140 PVTDWAWyKITDSED in Ig_3 (in vivo and in vitro); Y183 MEADPGQyRCNGTSS in Ig_3 (in vivo and in vitro)
- CAV1 (caveolin 1): Y14 VDsEGHLytVPIREQ (in vivo and in vitro)
- CBL (Cbl proto-oncogene): Y774 sENEDDGyDVPKPPV (in vivo); Y700 EGEEDtEyMtPssRP (in vivo); Y731 QQIDSCTyEAMyNIQ (in vivo and in vitro)
- CD226 (CD226 molecule): Y322 DDTREDIyVNyPTFs (in vivo)
- CD300LB (CD300 molecule like family member b): Y188 EPGEQPIyMNFSEPL (in vivo)
- CD300LF (CD300 molecule like family member f): Y263 AEDQEPTyCNMGHLS (in vivo); Y236 VDQVEVEyVTMASLP in SIT (in vivo)
- CD3E (CD3 epsilon subunit of T-cell receptor complex): Y199 RKGQRDLysGLNQRR in ITAM (in vitro); Y188 PPVPNPDyEPIRKGQ in ITAM (in vitro)
- CD5 (CD5 molecule): Y453 AsHVDNEysQPPRNs (in vitro); Y487 DNssDsDyDLHGAQR (in vitro)
- CHN2 (chimerin 2): Y21 VSSDAEEyQPPIWKS (in vivo and in vitro)
- CLIC5 (CLIC family member 5): Y33 EENESPHyDDVHEYL (in vivo)
- CRMP1 (collapsin response mediator protein 1): Y504 GMyDGPVyEVPAtPK (in vivo)
- CTTN (cortactin): Y470 AyATEAVyESAEAPG (in vivo); Y446 GtEPEPVysMEAADy (in vivo); Y486 yPAEDStyDEYENDL (in vivo); Y421 rLPssPVyEDAAsFK (in vivo); Y453 ysMEAADyREASSQQ (in vivo)
- DCBLD2 (discoidin, CUB and LCCL domain containing 2): Y750 PAPDELVyQVPQStQ (in vivo); Y715 PPPLVGtyNtLLsRt (in vivo); Y565 KKkTEGtyDLPyWDR (in vivo); S657 ADLDPyNsPGQEVyH (in vivo); Y569 EGtyDLPyWDRAGWW (in vivo); Y655 GyADLDPyNsPGQEV (in vivo); Y649 EEGKEAGyADLDPyN (in vivo); Y621 LQADsAEyAQPLVGG (in vivo); Y732 CssAQAQyDtPKAGk (in vivo); Y677 LPITGPEyAtPIIMD (in vivo); S618 TTVLQADsAEyAQPL (in vivo); Y666 GQEVyHAyAEPLPIT (in vivo); Y663 NsPGQEVyHAyAEPL (in vivo)
- DLG4 (discs large MAGUK scaffold protein 4): Y523 REDSVLSyETVTQME (in vivo and in vitro)
- ERBB2 (erb-b2 receptor tyrosine kinase 2): Y877 LDIDEtEyHADGGkV in PK_Tyr_Ser-Thr (in vivo)
- FCGR2A (Fc gamma receptor IIa): Y304 tDDDKNIyLTLPPND (in vitro, mouse kinase); Y288 yEtADGGyMtLNPRA (in vitro)
- FCGR2B (Fc gamma receptor IIb): Y292 GAENTITysLLMHPD (in vitro)
- FCGR2C (Fc gamma receptor IIc (gene/pseudogene)): Y310 tDDDKNIyLTLPPND (in vitro, mouse kinase)
- FLOT1 (flotillin 1): Y160 DIHDDQDyLHsLGkA in Band_7 (in vitro)
- FLOT2 (flotillin 2): Y163 DVYDkVDyLSsLGkT in Band_7 (in vitro)
- FUS (FUS DNA/RNA binding protein): Y526 QDrrErPy_______ (in vivo)
- FYB1 (FYN binding protein 1): Y651 LDMGDEVyDDVDTSD (in vitro); Y625 PPPDDDIydGIEEED (in vitro); Y571 TTAVEIDyDsLkLKK (in vivo and in vitro); Y771 ADNDGEIyDDIAdGC in hSH3 (in vitro); Y559 GRTARGsyGyIKTTA in SH3_2 (in vitro); Y595 IEDDQEVyDDVAEQD (in vivo and in vitro); Y755 CRNEEGkyGyVLRSy in hSH3 (in vitro); Y757 NEEGkyGyVLRSyLA in hSH3 (in vitro); Y780 DIAdGCIyDND____ in hSH3 (in vitro)
- FYN (FYN proto-oncogene, Src family tyrosine kinase): Y28 sLNQssGyRyGTDPT (in vitro); Y39 TDPTPQHyPSFGVTS (in vitro); Y214 KLDNGGyyITtRAQF in SH2 (in vitro); Y213 RKLDNGGyyITtRAQ in SH2 (in vitro); Y420 RLIEDNEytARQGAk in PK_Tyr_Ser-Thr (in vivo and in vitro); Y30 NQssGyRyGTDPTPQ (in vitro); Y185 sETtkGAysLsIRDW in SH2 (in vitro)
- G6PD (glucose-6-phosphate dehydrogenase): Y503 MkRVGFQyEGtykWV in G6PD_C (in vitro, no information kinase)
- GRB10 (growth factor receptor bound protein 10): Y67 NASLESLySACSMQS (in vivo and in vitro)
- GRIN2A (glutamate ionotropic receptor NMDA type subunit 2A): Y1118 SSPRDKIyTIDGEKE in NMDAR2_C (in vitro); Y1246 CLRMGNLyDIDEDQM in NMDAR2_C (in vitro); Y1105 CSEVERTyLKTKSSS in NMDAR2_C (in vitro); Y1267 PATGEQVyQQDWAQN in NMDAR2_C (in vitro); Y943 SDkGNLMysDNRSFQ in NMDAR2_C (in vitro); Y1325 RLLEGNFyGSLFSVP in NMDAR2_C (in vitro); Y1187 NNDQyKLySKHFTLK in NMDAR2_C (in vitro)
- H3-3A (H3.3 histone A): S10 tkQTARkstGGkAPR in Histone (in vivo and in vitro)
- IFITM3 (interferon induced transmembrane protein 3): Y20 NSGQPPNyEMLkEEH (in vivo)
- IKBKG (inhibitor of nuclear factor kappa B kinase regulatory subunit gamma): Y374 PLPPAPAyLssPLAL (in vivo)
- ITCH (itchy E3 ubiquitin protein ligase): Y420 QFNQRFIyGNQDLFA (in vivo)
- ITPR1 (inositol 1,4,5-trisphosphate receptor type 1): Y353 NAQEKMVySLVSVPE in MIR (in vivo and in vitro)
- JUP (junction plakoglobin): Y133 AIVHLINyQDDAELA (in vitro); Y550 AAGtQQPytDGVRME (in vitro)
- MAP2 (microtubule associated protein 2): Y67 EHGSQGTySNTKENG (in vivo); Y50 RSANGFPyREDEEGA (in vivo); Y67 EHGsQGtySNTKENG (in vivo)
- MAPK14 (mitogen-activated protein kinase 14): Y323 DEPVADPyDQsFESR (in vitro)
- MAPT (microtubule associated protein tau): Y18 MEDHAGtyGLGDRKD (in vitro)
- NFE2L2 (NFE2 like bZIP transcription factor 2): Y576 RDEDGkPysPSEYSL (in vivo)
- NMT1 (N-myristoyltransferase 1): Y180 YTLLNENyVEDDDNM in NMT (in vitro)
- NOX4 (NADPH oxidase 4): Y566 LSNQNNSyGTRFEYN (in vitro)
- PAG1 (phosphoprotein membrane anchor with glycosphingolipid microdomains 1): Y317 EEEIsAMyssVNKPG in PAG (in vivo)
- PECAM1 (platelet and endothelial cell adhesion molecule 1): Y690 PLNsDVQytEVQVSS (in vitro); Y713 KKDtEtVysEVRKAV (in vitro)
- PGD (phosphogluconate dehydrogenase): Y481 GtVSSssyNA_____ (in vivo and in vitro)
- PLCG2 (phospholipase C gamma 2): Y753 ERDINSLyDVsRMyV (in vitro); Y759 LyDVsRMyVDPsEIN (in vitro)
- PLEKHG1 (pleckstrin homology and RhoGEF domain containing G1): Y661 IDDIDHVyDNISYED (in vivo and in vitro); Y742 QAVEENIyDTIGLPD (in vivo and in vitro)
- PLXNA1 (plexin A1): Y1679 sKMVSEIyLTRLLAT in Plexin_cytopl (in vivo); Y1608 VPKQTSAyNISNSSt in Plexin_cytopl (in vivo)
- PLXNA2 (plexin A2): Y1677 sKMVSEIyLTRLLAT in Plexin_cytopl (in vivo); Y1605 VPKQTSSyNIPASAs in Plexin_cytopl (in vivo)
- PPP2CA (protein phosphatase 2 catalytic subunit alpha): Y307 VTRRtPDyFl_____ (in vivo); Y284 ELDDTLkySFLQFDP (in vivo)
- PRC1 (protein regulator of cytokinesis 1): Y464 QTETEMLyGsAPRtP in MAP65_ASE1 (in vivo)
- PRKAA2 (protein kinase AMP-activated catalytic subunit alpha 2): Y436 EWKVVNAyHLRVRRK in AdenylateSensor (in vivo and in vitro)
- PRKACA (protein kinase cAMP-activated catalytic subunit alpha): Y70 HKETGNHyAMKILDK in Pkinase (in vivo)
- PROM1 (prominin 1): Y828 RMDsEDVyDDVEtIP (in vivo); Y852 GYHkDHVyGIHNPVM (in vivo)
- PTGS2 (prostaglandin-endoperoxide synthase 2): Y446 DQSRQMkyQSFNEYR in An_peroxidase (in vitro)
- PTPN11 (protein tyrosine phosphatase non-receptor type 11): Y542 sKRkGHEytNIKysL (in vivo)
- PTPRJ (protein tyrosine phosphatase receptor type J): Y1320 NtTAMtIyENLAPVT (in vivo); Y1311 DSkVDLIyQNtTAMt (in vivo)
- PTPRT (protein tyrosine phosphatase receptor type T): Y915 GYGFKEEyEALPEGQ (in vivo); Y1030 WPDDTEVyGDIKVTL in Y_phosphatase (in vivo)
- PXN (paxillin): Y118 VGEEEHVysFPNKQK in Paxillin (in vivo)
- RPS6KA3 (ribosomal protein S6 kinase A3): Y483 IItLkDVyDDGKyVY in Pkinase (in vitro); Y707 KGAMAAtysALNRNQ (in vitro); Y529 TITKTVEyLHAQGVV in Pkinase (in vivo and in vitro); Y580 GLLMtPCytANFVAP in Pkinase (in vitro); Y470 EIEILLRyGQHPNII in Pkinase (in vitro); Y644 KFSLSGGyWNSVSDT in Pkinase (in vitro); Y488 DVyDDGKyVYVVTEL in Pkinase (in vitro)
- RTN4 (reticulon 4): Y694 LQETEAPyISIACDL (in vivo)
- SCN5A (sodium voltage-gated channel alpha subunit 5): Y1494 MTEEQKkyyNAMKKL (in vitro); Y1495 TEEQKkyyNAMKKLG (in vivo and in vitro)
- SCN9A (sodium voltage-gated channel alpha subunit 9): Y1482 TEEQKkyyNAMKKLG (in vivo); Y1481 MTEEQKkyyNAMKKL (in vivo)
- SIGLEC10 (sialic acid binding Ig like lectin 10): Y667 ESQEELHyATLNFPG (in vivo)
- SKAP1 (src kinase associated phosphoprotein 1): Y232 EEEKEETyDDIDGFD (in vivo); Y295 TRRKGVDyASyyQGL (in vivo); Y298 KGVDyASyyQGLWDC (in vivo)
- SLAMF1 (signaling lymphocytic activation molecule family member 1): Y281 EKKsLtIyAQVQKPG (in vivo); Y307 QDPCTTIyVAATEPV (in vivo); Y327 ETNSITVyASVTLPE (in vivo)
- SNCA (synuclein alpha): Y125 VDPDNEAyEMPsEEG in Synuclein (in vitro)
- STAM2 (signal transducing adaptor molecule 2): Y371 LVNEAPVysVysKLH (in vivo); Y291 kSEPEPVyIDEDkMD (in vivo); Y374 EAPVysVysKLHPPA (in vivo)
- STAT3 (signal transducer and activator of transcription 3): Y705 DPGsAAPyLktKFIC (in vivo)
- TGFB1I1 (transforming growth factor beta 1 induced transcript 1): Y60 SGDKDHLystVCKPR in Paxillin (in vivo)
- TIGIT (T cell immunoreceptor with Ig and ITIM domains): Y225 DCAELHDyFNVLSYR (in vivo)
